Colextran hydrochloride
KEGG drug D07745
Also called: Dexide (TN)

## Efficacy
Antihyperlipidemic, Bile acid sequestrant

## Targets
Bile acid

## Class
Hypolipidemic agent
DG01946  Hypolipidemic agent
DG01945  Bile acid sequestrant

## Classification
Anatomical Therapeutic Chemical (ATC) classification > C CARDIOVASCULAR SYSTEM > C10 LIPID MODIFYING AGENTS > C10A LIPID MODIFYING AGENTS, PLAIN > C10AC Bile acid sequestrants > C10AC03 Colextran
Drug groups > Hypolipidemic agent > DG01946  Hypolipidemic agent > DG01945  Bile acid sequestrant > DG00360  Colextran

## Comment
ATC code: C10AC03
Chemical structure group: DG00360

## Cross-references
CAS: 9064-91-9
PubChem: 51092039
